Flame Retardants
organism not stated, Comparative Toxicogenomics Database, MeSH D005411

Flame Retardants results in increased activity of protein:
- AR (PMID 16919340)

Interactions in context:
- Flame Retardants inhibits the reaction [Triiodothyronine results in increased activity of THRA protein] (PMID 20967578)
- Flame Retardants inhibits the reaction [Triiodothyronine results in increased activity of THRB protein] (PMID 20967578)
